Reaction: phosphatidylinositol-3,4,5-trisphosphate 3-phosphohydrolase
KEGG reaction R04513

## Equation
Phosphatidylinositol-3,4,5-trisphosphate + H2O <=> 1-Phosphatidyl-D-myo-inositol 4,5-bisphosphate + Orthophosphate

## Compounds
- H2O (C00001, H2O)
- Orthophosphate (C00009, H3PO4)
- 1-Phosphatidyl-D-myo-inositol 4,5-bisphosphate (C04637, C11H19O19P3R2)
- Phosphatidylinositol-3,4,5-trisphosphate (C05981, C11H20O22P4R2)

## Substrate-product pairs
- 1-Phosphatidyl-D-myo-inositol 4,5-bisphosphate / Phosphatidylinositol-3,4,5-trisphosphate (RC00078)

## Pathways
- Inositol phosphate metabolism (map00562)
- Metabolic pathways (map01100)

## Enzymes
- phosphatidylinositol-3,4,5-trisphosphate 3-phosphatase (EC 3.1.3.67)

## Orthologs
- phosphatidylinositol-3,4,5-trisphosphate 3-phosphatase and dual-specificity protein phosphatase PTEN (PTEN, K01110): human PTEN; budding yeast TEP1; Arabidopsis PEN2, PEN3, PTEN1

## Cross-references
- RHEA: 25020
